L-methionine biosynthesis via salvage pathway in Saccharomyces cerevisiae (strain Lalvin EC1118 / Prise de mousse) (Baker's yeast)

Class: Amino-acid biosynthesis

Sub-pathway: L-methionine from S-methyl-5-thio-alpha-D-ribose 1-phosphate
Step 1 of 6: Methylthioribose-1-phosphate isomerase, gene MRI1, UniProt C8ZJE0, EC 5.3.1.23
  5-(methylsulfanyl)-alpha-D-ribose 1-phosphate = 5-(methylsulfanyl)-D-ribulose 1-phosphate [RHEA:19989]
  Location: Cytoplasm. Nucleus
  Evidence for the pathway: by sequence model
